ModelSEED model template for microbial. Each reaction is followed by the functional roles that bring it into a model.

H2O + ATP => ADP + Phosphate + H+ (rxn00062; conditional)
  requires: adenosinetriphosphatase (EC 3.6.1.3) OR phospholipid-translocating ATPase (EC 3.6.3.1) OR H+-transporting two-sector ATPase (EC 3.6.3.14) OR Na+-transporting two-sector ATPase (EC 3.6.3.15) OR arsenite-transporting ATPase (EC 3.6.3.16) OR oligosaccharide-transporting ATPase (EC 3.6.3.18) OR maltose-transporting ATPase (EC 3.6.3.19) OR Mg2+-importing ATPase (EC 3.6.3.2) OR glycerol-3-phosphate-transporting ATPase (EC 3.6.3.20) OR polar-amino-acid-transporting ATPase (EC 3.6.3.21) OR nonpolar-amino-acid-transporting ATPase (EC 3.6.3.22) OR oligopeptide-transporting ATPase (EC 3.6.3.23) OR nickel-transporting ATPase (EC 3.6.3.24) OR sulfate-transporting ATPase (EC 3.6.3.25) OR nitrate-transporting ATPase (EC 3.6.3.26) OR phosphate-transporting ATPase (EC 3.6.3.27) OR phosphonate-transporting ATPase (EC 3.6.3.28) OR molybdate-transporting ATPase (EC 3.6.3.29) OR Cd2+-exporting ATPase (EC 3.6.3.3) OR Fe3+-transporting ATPase (EC 3.6.3.30) OR polyamine-transporting ATPase (EC 3.6.3.31) OR quaternary-amine-transporting ATPase (EC 3.6.3.32) OR vitamin B12-transporting ATPase (EC 3.6.3.33) OR iron-chelate-transporting ATPase (EC 3.6.3.34) OR manganese-transporting ATPase (EC 3.6.3.35) OR taurine-transporting ATPase (EC 3.6.3.36) OR guanine-transporting ATPase (EC 3.6.3.37) OR capsular-polysaccharide-transporting ATPase (EC 3.6.3.38) OR lipopolysaccharide-transporting ATPase (EC 3.6.3.39) OR Cu2+-exporting ATPase (EC 3.6.3.4) OR teichoic-acid-transporting ATPase (EC 3.6.3.40) OR heme-transporting ATPase (EC 3.6.3.41) OR beta-glucan-transporting ATPase (EC 3.6.3.42) OR peptide-transporting ATPase (EC 3.6.3.43) OR xenobiotic-transporting ATPase (EC 3.6.3.44) OR cadmium-transporting ATPase (EC 3.6.3.46) OR fatty-acyl-CoA-transporting ATPase (EC 3.6.3.47) OR alpha-factor-transporting ATPase (EC 3.6.3.48) OR Zn2+-exporting ATPase (EC 3.6.3.5) OR protein-secreting ATPase (EC 3.6.3.50) OR mitochondrial protein-transporting ATPase (EC 3.6.3.51) OR chloroplast protein-transporting ATPase (EC 3.6.3.52) OR Ag+-exporting ATPase (EC 3.6.3.53) OR H+-exporting ATPase (EC 3.6.3.6) OR Na+-exporting ATPase (EC 3.6.3.7) OR Ca2+-transporting ATPase (EC 3.6.3.8) OR Na+/K+-exchanging ATPase (EC 3.6.3.9) OR myosin ATPase (EC 3.6.4.1) OR non-chaperonin molecular chaperone ATPase (EC 3.6.4.10) OR nucleoplasmin ATPase (EC 3.6.4.11) OR DNA helicase (EC 3.6.4.12) OR RNA helicase (EC 3.6.4.13) OR dynein ATPase (EC 3.6.4.2) OR microtubule-severing ATPase (EC 3.6.4.3) OR vesicle-fusing ATPase (EC 3.6.4.6) OR peroxisome-assembly ATPase (EC 3.6.4.7) OR proteasome ATPase (EC 3.6.4.8) OR chaperonin ATPase (EC 3.6.4.9)
H2O + ATP => PPi + AMP + H+ (rxn00063; conditional)
ATP => PPi + cAMP (rxn00065; conditional)
  requires: Adenylate cyclase OR Adenylate cyclase (EC 4.6.1.1)
H2O + cAMP <=> AMP + H+ (rxn00140; conditional)
  requires: 3',5'-cyclic-nucleotide phosphodiesterase (EC 3.1.4.17) OR 3',5'-cyclic-AMP phosphodiesterase (EC 3.1.4.53)
H2O + ADP <=> Phosphate + AMP + H+ (rxn00092; conditional)
ATP + ADP + H+ <=> Phosphate + AppppA (rxn00096; conditional)
H2O + AppppA => 2 ADP + 2 H+ (rxn00095; conditional)
  requires: Bis(5'-nucleosyl)-tetraphosphatase, symmetrical (EC 3.6.1.41)
ATP + AMP <=> 2 ADP (rxn00097; conditional)
  requires: Adenylate kinase (EC 2.7.4.3)
H2O + Adenosine tetraphosphate <=> ATP + Phosphate + H+ (rxn00098; conditional)
H2O + AMP + H+ <=> NH3 + IMP (rxn00130; conditional)
H2O + IMP => Phosphate + Inosine (rxn00831; conditional)
  requires: 5'-nucleotidase (EC 3.1.3.5)
ATP + Inosine <=> ADP + H+ + IMP (rxn00835; conditional)
  requires: Inosine-guanosine kinase (EC 2.7.1.73)
H2O + IMP <=> FAICAR (rxn00832; conditional)
  requires: (IMP cyclohydrolase (EC 3.5.4.10) AND Phosphoribosylaminoimidazolecarboxamide formyltransferase (EC 2.1.2.3)) OR Phosphoribosylaminoimidazolecarboxamide formyltransferase [alternate form] OR IMP cyclohydrolase (EC 3.5.4.10) [alternate form]
10-Formyltetrahydrofolate + AICAR <=> Tetrahydrofolate + FAICAR (rxn03137; conditional)
  requires: IMP cyclohydrolase (EC 3.5.4.10) AND Phosphoribosylaminoimidazolecarboxamide formyltransferase (EC 2.1.2.3)
Glycine + 5-Formiminotetrahydrofolate <=> Tetrahydrofolate + Formiminoglycine (rxn01968; conditional)
10-Formyltetrahydrofolate + GAR <=> H+ + Tetrahydrofolate + N-Formyl-GAR (rxn03004; conditional)
  requires: Phosphoribosylglycinamide formyltransferase (EC 2.1.2.2) OR phosphoribosylglycinamide formyltransferase (EC 2.1.2.2)
H2O + ATP + L-Glutamine + N-Formyl-GAR => ADP + Phosphate + L-Glutamate + H+ + 5'-Phosphoribosylformylglycinamidine (rxn03084; conditional)
  requires: Phosphoribosylformylglycinamidine synthase, synthetase subunit (EC 6.3.5.3) AND Phosphoribosylformylglycinamidine synthase, glutamine amidotransferase subunit (EC 6.3.5.3) AND Phosphoribosylformylglycinamidine synthase, PurS subunit (EC 6.3.5.3)
H2O + AMP <=> ribose-5-phosphate + Adenine (rxn00131; conditional)
  requires: AMP nucleosidase (EC 3.2.2.4)
ATP + ribose-5-phosphate <=> AMP + H+ + PRPP (rxn00770; conditional)
  requires: Ribose-phosphate pyrophosphokinase (EC 2.7.6.1)
PPi + AICAR <=> PRPP + 5-Amino-4-imidazolecarboxyamide (rxn03039; conditional)
ATP + Formate + AICAR <=> ADP + Phosphate + FAICAR (rxn04784; conditional)
H2O + AMP => Phosphate + Adenosine (rxn00132; conditional)
  requires: 5'-nucleotidase (EC 3.1.3.5)
ATP + Adenosine <=> ADP + AMP + H+ (rxn00134; conditional)
  requires: putative Adenosine kinase (EC 2.7.1.20) OR Adenosine kinase (EC 2.7.1.20)
H2O + ApppA <=> ADP + AMP + 2 H+ (rxn00136; conditional)
  requires: bis(5'-adenosyl)-triphosphatase (EC 3.6.1.29)
PRPP + Adenine => PPi + AMP (rxn00139; conditional)
  requires: Adenine phosphoribosyltransferase (EC 2.4.2.7)
H2O + H+ + Adenine => NH3 + HYXN (rxn00926; conditional)
  requires: Adenine deaminase (EC 3.5.4.2)
H2O + NAD + HYXN <=> NADH + H+ + XAN (rxn01297; conditional)
  requires: Xanthine dehydrogenase, iron-sulfur cluster and FAD-binding subunit A (1.17.1.4) OR Periplasmic aromatic aldehyde oxidoreductase, FAD binding subunit YagS OR Xanthine dehydrogenase, molybdenum binding subunit (EC 1.17.1.4) OR Xanthine dehydrogenase, FAD binding subunit (EC 1.17.1.4) OR Xanthine dehydrogenase iron-sulfur subunit (EC 1.17.1.4)
H2O + NAD + XAN => NADH + H+ + Urate (rxn01522; conditional)
  requires: Xanthine dehydrogenase, iron-sulfur cluster and FAD-binding subunit A (1.17.1.4) OR Periplasmic aromatic aldehyde oxidoreductase, FAD binding subunit YagS OR (Xanthine dehydrogenase, molybdenum binding subunit (EC 1.17.1.4) AND Xanthine dehydrogenase iron-sulfur subunit (EC 1.17.1.4) AND Xanthine dehydrogenase, FAD binding subunit (EC 1.17.1.4))
H2O + O2 + Urate <=> H2O2 + 5-Hydroxyisourate (rxn01523; conditional)
  requires: Uricase (EC 1.7.3.3)
H2O + 5-Hydroxyisourate => H+ + 5-Hydroxy-2-oxo-4-ureido-2,5-dihydro-1H-imidazole-5-carboxylate (rxn04453; conditional)
H+ + 5-Hydroxy-2-oxo-4-ureido-2,5-dihydro-1H-imidazole-5-carboxylate => CO2 + Allantoin (rxn04456; conditional)
Allantoin <=> (R)-Allantoin (rxn02761; conditional)
  requires: Allantoin racemase (EC 5.1.99.3)
ATP + Pyruvate <=> ADP + Phosphoenolpyruvate + H+ (rxn00148; conditional)
  requires: Pyruvate kinase (EC 2.7.1.40)
Pyruvate + GTP <=> GDP + Phosphoenolpyruvate + H+ (rxn00304; conditional)
Pyruvate + dATP <=> Phosphoenolpyruvate + H+ + dADP (rxn00840; conditional)
ATP + dADP <=> ADP + dATP (rxn00839; conditional)
  requires: Nucleoside diphosphate kinase (EC 2.7.4.6) OR nucleoside-diphosphate kinase (EC 2.7.4.6)
H2O + Acetyl adenylate <=> AMP + Acetate + 2 H+ (rxn00232; conditional)
H2O + GDP <=> Phosphate + H+ + GMP (rxn00236; conditional)
  requires: guanosine-diphosphatase (EC 3.6.1.42)
ATP + GMP <=> ADP + GDP (rxn00239; conditional)
  requires: Guanylate kinase (EC 2.7.4.8) OR guanylate kinase (EC 2.7.4.8)
ATP + GDP <=> ADP + GTP (rxn00237; conditional)
  requires: Nucleoside diphosphate kinase (EC 2.7.4.6) OR nucleoside-diphosphate kinase (EC 2.7.4.6)
H2O + GTP <=> Phosphate + GDP + H+ (rxn00241; conditional)
  requires: dynamin GTPase (EC 3.6.5.5) OR tubulin GTPase (EC 3.6.5.6) OR protein-synthesizing GTPase (EC 3.6.5.3)
AMP + NTP <=> ADP + NDP (rxn00240; conditional)
ATP + APS <=> ADP + 3-phosphoadenylylsulfate + H+ (rxn00361; conditional)
  requires: Adenylylsulfate kinase (EC 2.7.1.25)
H2O + 3-phosphoadenylylsulfate <=> Adenosine 3-5-bisphosphate + Sulfate + 2 H+ (rxn00359; conditional)
ATP + Sulfate + H+ <=> PPi + APS (rxn00379; conditional)
  requires: Sulfate adenylyltransferase, dissimilatory-type (EC 2.7.7.4) OR Sulfate adenylyltransferase subunit 2 (EC 2.7.7.4) OR Sulfate adenylyltransferase subunit 1 (EC 2.7.7.4)
H2O + Inosine 5'-tetraphosphate <=> Phosphate + H+ + ITP (rxn00516; conditional)
H2O + ITP <=> Phosphate + H+ + IDP (rxn00513; conditional)
ATP + IDP <=> ADP + ITP (rxn00515; conditional)
  requires: Nucleoside diphosphate kinase (EC 2.7.4.6) OR nucleoside-diphosphate kinase (EC 2.7.4.6)
H2O + ITP => PPi + H+ + IMP (rxn00514; conditional)
H2O + IMP <=> ribose-5-phosphate + HYXN (rxn00833; conditional)
ATP + NH3 + ribose-5-phosphate <=> ADP + Phosphate + H+ + 5-Phosphoribosylamine (rxn00774; conditional)
ATP + Glycine + 5-Phosphoribosylamine => ADP + Phosphate + H+ + GAR (rxn02895; conditional)
  requires: Phosphoribosylamine--glycine ligase (EC 6.3.4.13)
H2O + ADPribose => AMP + 2 H+ + ribose-5-phosphate (rxn00775; conditional)
  requires: ADP-ribose pyrophosphatase (EC 3.6.1.13)
H2O + ADPribose <=> AMP + 2 H+ + ribose-5-phosphate (rxn00775; gapfilling)
Ribose 1-phosphate <=> ribose-5-phosphate (rxn00778; conditional)
  requires: Phosphopentomutase (EC 5.4.2.7)
H2O + GppppG <=> GTP + 2 H+ + GMP (rxn00918; conditional)
H2O + GTP => PPi + H+ + GMP (rxn00301; conditional)
H2O + GMP => Phosphate + Guanosine (rxn00913; conditional)
  requires: 5'-nucleotidase (EC 3.1.3.5)
ATP + Guanosine <=> ADP + H+ + GMP (rxn00914; conditional)
  requires: Inosine-guanosine kinase (EC 2.7.1.73)
PRPP + Guanine => PPi + GMP (rxn00915; conditional)
  requires: Hypoxanthine-guanine phosphoribosyltransferase (EC 2.4.2.8) OR Xanthine-guanine phosphoribosyltransferase (EC 2.4.2.22)
H2O + H+ + Guanine => NH3 + XAN (rxn01225; conditional)
  requires: Guanine deaminase (EC 3.5.4.3)
H2O + O2 + XAN => H2O2 + Urate (rxn01524; conditional)
  requires: Xanthine oxidase (EC 1.17.3.2)
NADH + O2 + H+ + Urate => H2O + NAD + 5-Hydroxyisourate (rxn16356; conditional)
H2O + 5'-Benzoylphosphoadenosine <=> AMP + 2 H+ + Benzoate (rxn01036; conditional)
ATP + APS <=> Sulfate + AppppA (rxn01184; conditional)
H2O + AppppA <=> ATP + AMP + 2 H+ (rxn00133; conditional)
H2O + 5'-Butyrylphosphoinosine <=> 2 H+ + IMP + Butyrate (rxn01238; conditional)
H2O + NAD + IMP <=> NADH + H+ + XMP (rxn00834; conditional)
  requires: Inosine-5'-monophosphate dehydrogenase (EC 1.1.1.205) OR IMP dehydrogenase (EC 1.1.1.205)
ATP + NH3 + XMP <=> PPi + AMP + 2 H+ + GMP (rxn00916; conditional)
H2O + ADPribose <=> AMP + 2 H+ + Ribose 1-phosphate (rxn01375; conditional)
Ribose 1-phosphate <=> alpha-D-Ribose 5-phosphate (rxn15115; gapfilling)
ATP + alpha-D-Ribose 5-phosphate => AMP + H+ + PRPP (rxn15108; gapfilling)
PRPP + HYXN => PPi + IMP (rxn00836; conditional)
  requires: Hypoxanthine-guanine phosphoribosyltransferase (EC 2.4.2.8)
H2O + O2 + HYXN => H2O2 + XAN (rxn01298; conditional)
  requires: Xanthine oxidase (EC 1.17.3.2)
H2O + XAN <=> H+ + 5-Ureido-4-imidazole carboxylate (rxn01543; conditional)
H2O + 2 H+ + 5-Ureido-4-imidazole carboxylate <=> CO2 + NH3 + 5-Amino-4-imidazole carboxylate (rxn03323; conditional)
CO2 + Aminoimidazole <=> H+ + 5-Amino-4-imidazole carboxylate (rxn03235; conditional)
H2O + Allantoate <=> Urea + Ureidoglycolate (rxn01746; conditional)
  requires: Allantoicase (EC 3.5.3.4)
H2O + 2 H+ + Ureidoglycolate => CO2 + 2 NH3 + Glyoxalate (rxn00327; conditional)
  requires: Ureidoglycolate hydrolase (EC 3.5.3.19)
Ureidoglycolate <=> Glyoxalate + Urea (rxn00562; conditional)
H2O + 2 H+ + Allantoate => CO2 + NH3 + Ureidoglycine (rxn01747; conditional)
  requires: Allantoate amidohydrolase (EC 3.5.3.9)
H2O + Ureidoglycine <=> NH3 + Ureidoglycolate (rxn03842; conditional)
  requires: Allantoate amidohydrolase (EC 3.5.3.9)
H2O + XppppX <=> 2 H+ + XMP + XTP (rxn02020; conditional)
H2O + ATP + L-Glutamine + XMP => PPi + AMP + L-Glutamate + 2 H+ + GMP (rxn00917; conditional)
  requires: GMP synthase [glutamine-hydrolyzing] (EC 6.3.5.2)
Carbamoylphosphate + Oxamate <=> Phosphate + Oxalurate (rxn02104; conditional)
NAD + Ureidoglycolate <=> NADH + H+ + Oxalurate (rxn02102; conditional)
  requires: Ureidoglycolate dehydrogenase (EC 1.1.1.154) OR ureidoglycolate dehydrogenase (EC 1.1.1.154)
ATP + dIDP <=> ADP + dITP (rxn02517; conditional)
  requires: nucleoside-diphosphate kinase (EC 2.7.4.6)
H2O + dITP => PPi + H+ + dIMP (rxn02518; conditional)
H2O + 2',3'-Cyclic AMP => H+ + 3'-AMP (rxn02521; conditional)
  requires: 2',3'-cyclic-nucleotide 2'-phosphodiesterase (EC 3.1.4.16)
H2O + 3'-AMP => Phosphate + Adenosine (rxn01139; conditional)
H2O + Adenosine <=> D-Ribose + Adenine (rxn00927; conditional)
  requires: Inosine-uridine preferring nucleoside hydrolase (EC 3.2.2.1)
Phosphate + Adenosine <=> Adenine + Ribose 1-phosphate (rxn01138; conditional)
  requires: Purine nucleoside phosphorylase (EC 2.4.2.1) OR Xanthosine phosphorylase (EC 2.4.2.1) OR purine-nucleoside phosphorylase (EC 2.4.2.1)
Phosphate + Inosine <=> HYXN + Ribose 1-phosphate (rxn01358; conditional)
  requires: Purine nucleoside phosphorylase (EC 2.4.2.1) OR Xanthosine phosphorylase (EC 2.4.2.1) OR purine-nucleoside phosphorylase (EC 2.4.2.1)
H2O + Inosine <=> D-Ribose + HYXN (rxn01299; conditional)
  requires: Inosine-uridine preferring nucleoside hydrolase (EC 3.2.2.1)
H2O + Guanosine <=> D-Ribose + Guanine (rxn01226; conditional)
  requires: Inosine-uridine preferring nucleoside hydrolase (EC 3.2.2.1)
Phosphate + Deoxyguanosine <=> Guanine + deoxyribose-1-phosphate (rxn01446; conditional)
  requires: Purine nucleoside phosphorylase (EC 2.4.2.1) OR Xanthosine phosphorylase (EC 2.4.2.1) OR purine-nucleoside phosphorylase (EC 2.4.2.1)
Phosphate + Guanosine <=> Guanine + Ribose 1-phosphate (rxn01548; conditional)
  requires: Purine nucleoside phosphorylase (EC 2.4.2.1) OR Xanthosine phosphorylase (EC 2.4.2.1) OR purine-nucleoside phosphorylase (EC 2.4.2.1)
Phosphate + Xanthosine <=> XAN + Ribose 1-phosphate (rxn01649; conditional)
  requires: Purine nucleoside phosphorylase (EC 2.4.2.1) OR Xanthosine phosphorylase (EC 2.4.2.1) OR purine-nucleoside phosphorylase (EC 2.4.2.1)
PRPP + XAN => PPi + XMP (rxn01544; conditional)
  requires: Hypoxanthine-guanine phosphoribosyltransferase (EC 2.4.2.8) OR Xanthine-guanine phosphoribosyltransferase (EC 2.4.2.22) OR Xanthine phosphoribosyltransferase (EC 2.4.2.22)
H2O + Xanthosine <=> D-Ribose + XAN (rxn01545; conditional)
  requires: Inosine-uridine preferring nucleoside hydrolase (EC 3.2.2.1)
Formiminoglycine <=> H2O + Imidazolone (rxn02827; conditional)
H+ + 5'-Phosphoribosyl-4-carboxy-5-aminoimidazole => CO2 + AIR (rxn02938; conditional)
  requires: (Phosphoribosylaminoimidazole carboxylase ATPase subunit (EC 4.1.1.21) AND Phosphoribosylaminoimidazole carboxylase catalytic subunit (EC 4.1.1.21)) OR Phosphoribosylaminoimidazole carboxylase ATPase subunit (EC 4.1.1.21) OR Phosphoribosylaminoimidazole carboxylase catalytic subunit (EC 4.1.1.21)
ATP + 5'-Phosphoribosylformylglycinamidine <=> ADP + Phosphate + H+ + AIR (rxn02937; conditional)
  requires: Phosphoribosylformylglycinamidine cyclo-ligase (EC 6.3.3.1) OR phosphoribosylformylglycinamidine cyclo-ligase (EC 6.3.3.1)
ATP + L-Aspartate + 5'-Phosphoribosyl-4-carboxy-5-aminoimidazole => ADP + Phosphate + 2 H+ + SAICAR (rxn03147; conditional)
  requires: Phosphoribosylaminoimidazole-succinocarboxamide synthase (EC 6.3.2.6)
SAICAR <=> Fumarate + AICAR (rxn03136; conditional)
  requires: Adenylosuccinate lyase (EC 4.3.2.2) OR adenylosuccinate lyase (EC 4.3.2.2)
H2O + Aminoimidazole <=> NH3 + Imidazolone (rxn03234; conditional)
  requires: aminoimidazolase (EC 3.5.4.8)
H2O + 2',3'-Cyclic GMP => H+ + Gp (rxn03483; conditional)
  requires: 2',3'-cyclic-nucleotide 2'-phosphodiesterase (EC 3.1.4.16)
H2O + Gp => Phosphate + Guanosine (rxn01549; conditional)
H2O + Guanosine <=> Guanine + beta-D-Ribofuranose (rxn15229; gapfilling)
H+ + 5-phosphoribosyl-5-carboxyaminoimidazole <=> 5'-Phosphoribosyl-4-carboxy-5-aminoimidazole (rxn05115; conditional)
ATP + H2CO3 + AIR <=> ADP + Phosphate + 2 H+ + 5-phosphoribosyl-5-carboxyaminoimidazole (rxn05114; conditional)
ADP + trdrd => H2O + dADP + trdox (rxn05231; conditional)
  requires: Ribonucleotide reductase of class Ia (aerobic), beta subunit (EC 1.17.4.1) OR (Ribonucleotide reductase of class Ib (aerobic), beta subunit (EC 1.17.4.1) AND Ribonucleotide reduction protein NrdI AND Ribonucleotide reductase of class Ib (aerobic), alpha subunit (EC 1.17.4.1)) OR Ribonucleotide reductase of class Ia (aerobic), alpha subunit (EC 1.17.4.1)
ATP + dAMP <=> ADP + dADP (rxn01127; conditional)
  requires: Adenylate kinase (EC 2.7.4.3)
ATP + trdrd => H2O + dATP + trdox (rxn05232; conditional)
  requires: Ribonucleotide reductase of class III (anaerobic), large subunit (EC 1.17.4.2) OR ribonucleoside-triphosphate reductase (EC 1.17.4.2)
GDP + trdrd => H2O + dGDP + trdox (rxn05233; conditional)
  requires: Ribonucleotide reductase of class Ia (aerobic), beta subunit (EC 1.17.4.1) OR (Ribonucleotide reductase of class Ib (aerobic), beta subunit (EC 1.17.4.1) AND Ribonucleotide reduction protein NrdI AND Ribonucleotide reductase of class Ib (aerobic), alpha subunit (EC 1.17.4.1)) OR Ribonucleotide reductase of class Ia (aerobic), alpha subunit (EC 1.17.4.1)
ATP + dGDP <=> ADP + dGTP (rxn01353; conditional)
  requires: Nucleoside diphosphate kinase (EC 2.7.4.6) OR nucleoside-diphosphate kinase (EC 2.7.4.6)
H2O + dGTP => PPi + H+ + dGMP (rxn01351; conditional)
H2O + dGMP => Phosphate + Deoxyguanosine (rxn01445; conditional)
  requires: 5'-nucleotidase (EC 3.1.3.5)
ATP + Deoxyguanosine <=> ADP + H+ + dGMP (rxn01444; conditional)
  requires: (Deoxyguanosine kinase (EC 2.7.1.113) AND Deoxyadenosine kinase (EC 2.7.1.76)) OR deoxyguanosine kinase (EC 2.7.1.113)
ATP + dGMP <=> ADP + dGDP (rxn01509; conditional)
  requires: Guanylate kinase (EC 2.7.4.8) OR guanylate kinase (EC 2.7.4.8)
Pyruvate + dGTP <=> Phosphoenolpyruvate + H+ + dGDP (rxn01354; conditional)
Phosphate + Urate-3-ribonucleoside <=> Urate + Ribose 1-phosphate (rxn06205; conditional)
H2O + AMP <=> Adenine + alpha-D-Ribose 5-phosphate (rxn15018; gapfilling)
ATP + NH3 + alpha-D-Ribose 5-phosphate => ADP + Phosphate + H+ + 5-Phosphoribosylamine (rxn15112; gapfilling)
H2O + Guanosine 3',5'-bis(diphosphate) => PPi + GDP + H+ (rxn00242; conditional)
  requires: Guanosine-3',5'-bis(diphosphate) 3'-pyrophosphohydrolase (EC 3.1.7.2)
ATP + GTP <=> AMP + Guanosine 5'-triphosphate,3'-diphosphate (rxn00303; conditional)
  requires: GTP pyrophosphokinase (EC 2.7.6.5), (p)ppGpp synthetase I OR GTP pyrophosphokinase (EC 2.7.6.5), (p)ppGpp synthetase II OR GTP pyrophosphokinase (EC 2.7.6.5)
H2O + Guanosine 5'-triphosphate,3'-diphosphate => Phosphate + H+ + Guanosine 3',5'-bis(diphosphate) (rxn02449; conditional)
  requires: Guanosine-5'-triphosphate,3'-diphosphate pyrophosphatase (EC 3.6.1.40)
GTP <=> PPi + cGMP (rxn00307; conditional)
H2O + cGMP <=> H+ + GMP (rxn00920; conditional)
  requires: 3',5'-cyclic-nucleotide phosphodiesterase (EC 3.1.4.17)
H2O + IDP <=> Phosphate + H+ + IMP (rxn00706; conditional)
NADPH + 2 H+ + GMP => NADP + NH3 + IMP (rxn00837; conditional)
  requires: GMP reductase (EC 1.7.1.7)
H2O + H+ + Adenosine => NH3 + Inosine (rxn01137; conditional)
  requires: Adenosine deaminase (EC 3.5.4.4)
H2O + Inosine <=> HYXN + beta-D-Ribofuranose (rxn15248; gapfilling)
Phosphate + Deoxyinosine <=> HYXN + deoxyribose-1-phosphate (rxn01985; conditional)
  requires: Purine nucleoside phosphorylase (EC 2.4.2.1) OR Xanthosine phosphorylase (EC 2.4.2.1) OR purine-nucleoside phosphorylase (EC 2.4.2.1)
Phosphate + Deoxyadenosine <=> Adenine + deoxyribose-1-phosphate (rxn01859; conditional)
  requires: Purine nucleoside phosphorylase (EC 2.4.2.1) OR Xanthosine phosphorylase (EC 2.4.2.1) OR purine-nucleoside phosphorylase (EC 2.4.2.1)
H2O + dGTP <=> Deoxyguanosine + Triphosphate (rxn01352; conditional)
  requires: Deoxyguanosinetriphosphate triphosphohydrolase (EC 3.1.5.1)
H2O + dAMP => Phosphate + Deoxyadenosine (rxn01507; conditional)
  requires: 5'-nucleotidase (EC 3.1.3.5)
ATP + Deoxyadenosine <=> ADP + H+ + dAMP (rxn01508; conditional)
  requires: Deoxyguanosine kinase (EC 2.7.1.113) AND Deoxyadenosine kinase (EC 2.7.1.76)
H2O + H+ + Deoxyadenosine => NH3 + Deoxyinosine (rxn01858; conditional)
  requires: Adenosine deaminase (EC 3.5.4.4)
H2O + XMP => Phosphate + Xanthosine (rxn01961; conditional)
  requires: 5'-nucleotidase (EC 3.1.3.5)
H2O + Xanthosine <=> XAN + beta-D-Ribofuranose (rxn15307; gapfilling)
H2O + XTP => PPi + H+ + XMP (rxn01962; conditional)
NADP + Ureidoglycolate <=> NADPH + H+ + Oxalurate (rxn02103; conditional)
  requires: Ureidoglycolate dehydrogenase (EC 1.1.1.154) OR ureidoglycolate dehydrogenase (EC 1.1.1.154)
H+ + 5-Hydroxy-2-oxo-4-ureido-2,5-dihydro-1H-imidazole-5-carboxylate => CO2 + (R)-Allantoin (rxn04457; spontaneous)
GTP + trdrd => H2O + dGTP + trdox (rxn05234; conditional)
  requires: Ribonucleotide reductase of class III (anaerobic), large subunit (EC 1.17.4.2) OR ribonucleoside-triphosphate reductase (EC 1.17.4.2)
H2O + IMP <=> HYXN + alpha-D-Ribose 5-phosphate (rxn15147; gapfilling)
H2O + Adenosine <=> Adenine + beta-D-Ribofuranose (rxn15162; gapfilling)

These steps belong to the pathway Purine metabolism.